beta-L-Rhamnose (cpd01562) in ModelSEED biochemistry

formula C6H12O5, charge 0, mass 164.0; SMILES C[C@@H]1O[C@H](O)[C@H](O)[C@H](O)[C@H]1O; InChIKey SHZGCJCMOBCMKK-YJRYQGEOSA-N

Synonyms: 6-deoxy-beta-L-mannopyranose; WURCS=2.0/1,1,0/[a2211m-1b_1-5]/1/; beta-6-Deoxy-L-mannose; beta-L-Mannomethylose; beta-L-rhamnopyranose

KEGG C02338; MetaCyc CPD0-1112; ChEBI 27586

Formed in:
- Phosphate + beta-D-Galactosyl-(1->4)-L-rhamnose <=> D-Galactose 1-phosphate + beta-L-Rhamnose (rxn16475, EC 2.4.1.247)
- H2O + Beta-L-Rhamnosides <=> beta-L-Rhamnose + RH (rxn17963, EC 3.2.1.43)
- H2O [inside] + ATP [inside] + beta-L-Rhamnose [outside] => ADP [inside] + Phosphate [inside] + H+ [inside] + beta-L-Rhamnose [inside] (rxn18437, EC 3.6.3.17)
- H2O + L-Rhamnose-rhamnogalacturonan <=> beta-L-Rhamnose + D-galacturonate-rhamnogalacturonan (rxn22503, EC 3.2.1.174)
- alpha-L-Rhamnose <=> beta-L-Rhamnose (rxn26307, EC 5.1.3.-, 5.1.3.32)
- beta-L-Rhamnose [outside] <=> beta-L-Rhamnose [inside] (rxn29454)
- H+ [outside] + beta-L-Rhamnose [outside] <=> H+ [inside] + beta-L-Rhamnose [inside] (rxn29626)
- H2O + Alpha-L-Rhamnosides <=> beta-L-Rhamnose + Non-Rhamonsylated-Rhamnosyl-Acceptors (rxn41594, EC 3.2.1.40)
- H2O + Naringin <=> beta-L-Rhamnose + Prunin (rxn41673)
- H2O + Rutin <=> beta-L-Rhamnose + glucosyl 3-quercetin (rxn42983)
- H2O + 4-nitrophenyl-alpha-L-rhamnoside <=> PNP + beta-L-Rhamnose (rxn43303)
- H2O + Beta-L-Rhamnosides <=> beta-L-Rhamnose + Non-Rhamonsylated-Rhamnosyl-Acceptors (rxn46105, EC 3.2.1.43)
- H2O + Ciratin <=> beta-L-Rhamnose + hesperitin-7-O-beta-D-glucoside (rxn46354)
- H2O + linarin <=> beta-L-Rhamnose + tilianin (rxn57072)
Consumed in:
- Quercetin + beta-L-Rhamnose => H2O + H+ + Quercitrin (rxn15335, EC 3.2.1.66)
- beta-L-Rhamnose <=> L-Rhamnulose (rxn15337, EC 5.3.1.14)
- beta-L-Rhamnose <=> L-Rhamnofuranose (rxn15339)